MNXR145646: S methylmethionine permease

Reaction: PMF (MNXM01) [side 1] + S-Methyl-L-methionine (MNXM726752) [side 1] = PMF (MNXM01) [side 2] + S-Methyl-L-methionine (MNXM726752) [side 2]
Mass and charge balanced. Transport between compartments.

The same reaction in each source database:
- BiGG MMETt2 (S methylmethionine permease): H+ [cytosol] + S-Methyl-L-methionine [cytosol] = H+ [extracellular] + S-Methyl-L-methionine [extracellular]
- BiGG MMETt2pp (S-methylmethionine permease (periplasm)): H+ [cytosol] + S-Methyl-L-methionine [cytosol] = H+ [periplasm] + S-Methyl-L-methionine [periplasm]
